Cardiolipin synthase (cls); also called CL synthase

Organism: Pseudomonas aeruginosa PAO1
Location: Cell inner membrane; Multi-pass membrane protein
General function: Involved in phosphotransferase activity, for other substituted phosphate groups
Specific function: Catalyzes the reversible phosphatidyl group transfer from one phosphatidylglycerol molecule to another to form cardiolipin (CL) (diphosphatidylglycerol) and glycerol. Affects resistance to the gyrase inhibitor novobiocin

Reactions:
Phosphatidylglycerol + CDP-diacylglycerol <=> Cardiolipin + Cytidine monophosphate
2 Phosphatidylglycerol <=> Cardiolipin + Glycerol
PG(18:2(9Z,12Z)/18:2(9Z,12Z)) => CL(18:2(9Z,12Z)/18:2(9Z,12Z)/18:2(9Z,12Z)/18:2(9Z,12Z)) + Glycerol
PG(14:0/14:0) => Glycerol + cardiolipin (tetratetradecanoyl, n-C14:0)
2 PG(16:1(9Z)/16:1(9Z)) => Glycerol + cardiolipin (tetrahexadec-9-enoyl, n-C16:1)
PG(19:0cycv8c/19:iso) => Glycerol + CL(19:0cycv8c/19:0cycv8c/19:0cycv8c/19:0cycv8c)
2 PG(12:0/12:0) => Glycerol + cardiolipin (tetradodecanoyl, n-C12:0)
an L-1-phosphatidyl-glycerol <=> a cardiolipin + Glycerol
2 Phosphatidylglycerol => diphosphatidylglycerol + Glycerol

Metabolites:
CL(10:0(3-OH)/10:0/10:0(3-OH)/10:0); CL(10:0(3-OH)/12:0(3-OH)/10:0(3-OH)/12:0(3-OH)); CL(10:0(3-OH)/12:0/10:0(3-OH)/12:0); CL(10:0(3-OH)/15:0cyclo/10:0(3-OH)/15:0cyclo); CL(10:0(3-OH)/16:0/10:0(3-OH)/16:0); CL(10:0(3-OH)/16:1(9Z)/10:0(3-OH)/16:1(9Z)); CL(10:0(3-OH)/17:0cycw7c/10:0(3-OH)/17:0cycw7c); CL(10:0(3-OH)/19:0cycv8c/10:0(3-OH)/19:0cycv8c); CL(10:0(3-OH)/19:iso/10:0(3-OH)/19:iso); CL(10:0/10:0(3-OH)/10:0/10:0(3-OH)); CL(10:0/12:0(3-OH)/10:0/12:0(3-OH)); CL(12:0(3-OH)/10:0(3-OH)/12:0(3-OH)/10:0(3-OH)); CL(12:0(3-OH)/10:0/12:0(3-OH)/10:0); CL(12:0(3-OH)/14:0(3-OH)/12:0(3-OH)/14:0(3-OH)); CL(12:0(3-OH)/14:0/12:0(3-OH)/14:0); CL(12:0(3-OH)/15:0/12:0(3-OH)/15:0); CL(12:0(3-OH)/15:0cyclo/12:0(3-OH)/15:0cyclo); CL(12:0(3-OH)/17:0cycw7c/12:0(3-OH)/17:0cycw7c); CL(12:0(3-OH)/18:1(9Z)/12:0(3-OH)/18:1(9Z)); CL(12:0(3-OH)/19:0cycv8c/12:0(3-OH)/19:0cycv8c); CL(12:0(3-OH)/19:iso/12:0(3-OH)/19:iso); CL(12:0/10:0(3-OH)/12:0/10:0(3-OH)); CL(12:0/14:0(3-OH)/12:0/14:0(3-OH)); CL(12:0/19:iso/12:0/19:iso); CL(14:0(3-OH)/12:0(3-OH)/14:0(3-OH)/12:0(3-OH)); CL(14:0(3-OH)/12:0/14:0(3-OH)/12:0); CL(14:0(3-OH)/16:1(9Z)/14:0(3-OH)/16:1(9Z)); CL(14:0(3-OH)/17:0cycw7c/14:0(3-OH)/17:0cycw7c); CL(14:0/12:0(3-OH)/14:0/12:0(3-OH)); CL(14:0/15:0cyclo/14:0/17:0cycw7c); CL(14:0/15:0cyclo/17:0cycw7c/14:0); CL(14:0/16:0/14:0/16:0); CL(14:0/16:0/14:0/16:1(9Z)); CL(14:0/16:0/14:0/18:1(9Z)); CL(14:0/16:0/14:0/19:0cycv8c); CL(14:0/16:0/16:1(9Z)/14:0); CL(14:0/16:0/18:1(9Z)/14:0); CL(14:0/16:0/19:0cycv8c/14:0); CL(14:0/16:1(9Z)/14:0/16:1(9Z)); CL(14:0/16:1(9Z)/14:0/18:1(9Z)); CL(14:0/16:1(9Z)/14:0/19:0cycv8c); CL(14:0/16:1(9Z)/18:1(9Z)/14:0); CL(14:0/16:1(9Z)/19:0cycv8c/14:0); CL(14:0/18:1(9Z)/14:0/14:0); CL(14:0/18:1(9Z)/14:0/17:0cycw7c); CL(14:0/18:1(9Z)/14:0/18:1(9Z)); CL(14:0/18:1(9Z)/14:0/19:0cycv8c); CL(14:0/18:1(9Z)/17:0cycw7c/14:0); CL(14:0/18:1(9Z)/19:0cycv8c/14:0); CL(14:0/19:0cycv8c/14:0/17:0cycw7c); CL(14:0/19:0cycv8c/14:0/19:0cycv8c); CL(14:0/19:0cycv8c/17:0cycw7c/14:0); CL(15:0/10:0(3-OH)/15:0/10:0(3-OH)); CL(15:0/12:0(3-OH)/15:0/12:0(3-OH)); CL(15:0cyclo/10:0(3-OH)/15:0cyclo/10:0(3-OH)); CL(15:0cyclo/14:0/14:0/17:0cycw7c); CL(15:0cyclo/14:0/16:1(9Z)/16:1(9Z)); CL(15:0cyclo/14:0/17:0cycw7c/14:0); CL(15:0cyclo/14:0/17:0cycw7c/17:0cycw7c); CL(15:0cyclo/14:0/18:1(9Z)/18:1(9Z)); CL(15:0cyclo/14:0/19:0cycv8c/19:0cycv8c); CL(15:0cyclo/15:0cyclo/14:0/16:0); CL(15:0cyclo/15:0cyclo/14:0/16:1(9Z)); CL(15:0cyclo/15:0cyclo/14:0/18:1(9Z)); CL(15:0cyclo/15:0cyclo/14:0/19:0cycv8c); CL(15:0cyclo/15:0cyclo/15:0cyclo/15:0cyclo); CL(15:0cyclo/15:0cyclo/15:0cyclo/18:1(9Z)); CL(15:0cyclo/15:0cyclo/15:0cyclo/19:0cycv8c); CL(15:0cyclo/15:0cyclo/16:0/14:0); CL(15:0cyclo/15:0cyclo/16:0/16:1(9Z)); CL(15:0cyclo/15:0cyclo/16:0/17:0cycw7c); CL(15:0cyclo/15:0cyclo/16:0/18:1(9Z)); CL(15:0cyclo/15:0cyclo/16:0/19:0cycv8c); CL(15:0cyclo/15:0cyclo/16:1(9Z)/14:0); CL(15:0cyclo/15:0cyclo/16:1(9Z)/16:0); CL(15:0cyclo/15:0cyclo/16:1(9Z)/16:1(9Z)); CL(15:0cyclo/15:0cyclo/16:1(9Z)/17:0cycw7c); CL(15:0cyclo/15:0cyclo/16:1(9Z)/18:1(9Z)); CL(15:0cyclo/15:0cyclo/16:1(9Z)/19:0cycv8c); CL(15:0cyclo/15:0cyclo/17:0cycw7c/16:0); CL(15:0cyclo/15:0cyclo/17:0cycw7c/16:1(9Z)); CL(15:0cyclo/15:0cyclo/17:0cycw7c/17:0cycw7c); CL(15:0cyclo/15:0cyclo/17:0cycw7c/18:1(9Z)); CL(15:0cyclo/15:0cyclo/17:0cycw7c/19:0cycv8c); CL(15:0cyclo/15:0cyclo/18:1(9Z)/14:0); CL(15:0cyclo/15:0cyclo/18:1(9Z)/15:0cyclo); CL(15:0cyclo/15:0cyclo/18:1(9Z)/16:0); CL(15:0cyclo/15:0cyclo/18:1(9Z)/16:1(9Z)); CL(15:0cyclo/15:0cyclo/18:1(9Z)/17:0cycw7c); CL(15:0cyclo/15:0cyclo/18:1(9Z)/18:1(9Z)); CL(15:0cyclo/15:0cyclo/18:1(9Z)/19:0cycv8c); CL(15:0cyclo/15:0cyclo/19:0cycv8c/14:0); CL(15:0cyclo/15:0cyclo/19:0cycv8c/15:0cyclo); CL(15:0cyclo/15:0cyclo/19:0cycv8c/16:0); CL(15:0cyclo/15:0cyclo/19:0cycv8c/16:1(9Z)); CL(15:0cyclo/15:0cyclo/19:0cycv8c/17:0cycw7c); CL(15:0cyclo/15:0cyclo/19:0cycv8c/18:1(9Z)); CL(15:0cyclo/15:0cyclo/19:0cycv8c/19:0cycv8c); CL(15:0cyclo/16:0/14:0/15:0cyclo); CL(15:0cyclo/16:0/15:0cyclo/14:0); CL(15:0cyclo/16:0/15:0cyclo/16:1(9Z)); CL(15:0cyclo/16:0/15:0cyclo/17:0cycw7c); CL(15:0cyclo/16:0/15:0cyclo/18:1(9Z)); CL(15:0cyclo/16:0/15:0cyclo/19:0cycv8c); CL(15:0cyclo/16:0/16:0/16:0); CL(15:0cyclo/16:0/16:0/16:1(9Z)); CL(15:0cyclo/16:0/16:0/17:0cycw7c); CL(15:0cyclo/16:0/16:0/18:1(9Z)); CL(15:0cyclo/16:0/16:0/19:0cycv8c); CL(15:0cyclo/16:0/16:1(9Z)/15:0cyclo); CL(15:0cyclo/16:0/16:1(9Z)/16:0); CL(15:0cyclo/16:0/16:1(9Z)/16:1(9Z)); CL(15:0cyclo/16:0/17:0cycw7c/15:0cyclo); CL(15:0cyclo/16:0/17:0cycw7c/16:0); CL(15:0cyclo/16:0/17:0cycw7c/17:0cycw7c); CL(15:0cyclo/16:0/18:1(9Z)/15:0cyclo); CL(15:0cyclo/16:0/18:1(9Z)/16:0); CL(15:0cyclo/16:0/18:1(9Z)/18:1(9Z)); CL(15:0cyclo/16:0/19:0cycv8c/15:0cyclo); CL(15:0cyclo/16:0/19:0cycv8c/16:0); CL(15:0cyclo/16:0/19:0cycv8c/19:0cycv8c); CL(15:0cyclo/16:1(9Z)/14:0/15:0cyclo); CL(15:0cyclo/16:1(9Z)/14:0/16:1(9Z)); CL(15:0cyclo/16:1(9Z)/15:0cyclo/14:0); CL(15:0cyclo/16:1(9Z)/15:0cyclo/16:1(9Z)); CL(15:0cyclo/16:1(9Z)/15:0cyclo/17:0cycw7c); CL(15:0cyclo/16:1(9Z)/15:0cyclo/18:1(9Z)); CL(15:0cyclo/16:1(9Z)/15:0cyclo/19:0cycv8c); CL(15:0cyclo/16:1(9Z)/16:0/16:0); CL(15:0cyclo/16:1(9Z)/16:0/16:1(9Z)); CL(15:0cyclo/16:1(9Z)/16:1(9Z)/14:0); CL(15:0cyclo/16:1(9Z)/16:1(9Z)/15:0cyclo); CL(15:0cyclo/16:1(9Z)/16:1(9Z)/16:0); CL(15:0cyclo/16:1(9Z)/16:1(9Z)/16:1(9Z)); CL(15:0cyclo/16:1(9Z)/16:1(9Z)/17:0cycw7c); CL(15:0cyclo/16:1(9Z)/16:1(9Z)/18:1(9Z)); CL(15:0cyclo/16:1(9Z)/16:1(9Z)/19:0cycv8c); CL(15:0cyclo/16:1(9Z)/17:0cycw7c/15:0cyclo); CL(15:0cyclo/16:1(9Z)/17:0cycw7c/16:1(9Z)); CL(15:0cyclo/16:1(9Z)/17:0cycw7c/17:0cycw7c); CL(15:0cyclo/16:1(9Z)/18:1(9Z)/15:0cyclo); CL(15:0cyclo/16:1(9Z)/18:1(9Z)/16:1(9Z)); CL(15:0cyclo/16:1(9Z)/18:1(9Z)/18:1(9Z)); CL(15:0cyclo/16:1(9Z)/19:0cycv8c/15:0cyclo); CL(15:0cyclo/16:1(9Z)/19:0cycv8c/16:1(9Z)); CL(15:0cyclo/16:1(9Z)/19:0cycv8c/19:0cycv8c); CL(15:0cyclo/17:0cycw7c/14:0/14:0); CL(15:0cyclo/17:0cycw7c/14:0/17:0cycw7c); CL(15:0cyclo/17:0cycw7c/15:0cyclo/17:0cycw7c); CL(15:0cyclo/17:0cycw7c/16:0/16:0); CL(15:0cyclo/17:0cycw7c/16:0/17:0cycw7c); CL(15:0cyclo/17:0cycw7c/16:1(9Z)/16:1(9Z)); CL(15:0cyclo/17:0cycw7c/16:1(9Z)/17:0cycw7c); CL(15:0cyclo/17:0cycw7c/17:0cycw7c/14:0); CL(15:0cyclo/17:0cycw7c/17:0cycw7c/15:0cyclo); CL(15:0cyclo/17:0cycw7c/17:0cycw7c/16:0); CL(15:0cyclo/17:0cycw7c/17:0cycw7c/16:1(9Z)); CL(15:0cyclo/17:0cycw7c/17:0cycw7c/17:0cycw7c); CL(15:0cyclo/17:0cycw7c/17:0cycw7c/18:1(9Z)); CL(15:0cyclo/17:0cycw7c/17:0cycw7c/19:0cycv8c); CL(15:0cyclo/17:0cycw7c/18:1(9Z)/17:0cycw7c); CL(15:0cyclo/17:0cycw7c/18:1(9Z)/18:1(9Z)); CL(15:0cyclo/17:0cycw7c/19:0cycv8c/17:0cycw7c); CL(15:0cyclo/18:1(9Z)/14:0/15:0cyclo); CL(15:0cyclo/18:1(9Z)/14:0/18:1(9Z)); CL(15:0cyclo/18:1(9Z)/15:0cyclo/14:0); CL(15:0cyclo/18:1(9Z)/15:0cyclo/17:0cycw7c); CL(15:0cyclo/18:1(9Z)/15:0cyclo/18:1(9Z)); CL(15:0cyclo/18:1(9Z)/15:0cyclo/19:0cycv8c); CL(15:0cyclo/18:1(9Z)/16:0/16:0); CL(15:0cyclo/18:1(9Z)/16:0/18:1(9Z)); CL(15:0cyclo/18:1(9Z)/16:1(9Z)/16:1(9Z)); CL(15:0cyclo/18:1(9Z)/16:1(9Z)/18:1(9Z)); CL(15:0cyclo/18:1(9Z)/17:0cycw7c/15:0cyclo); CL(15:0cyclo/18:1(9Z)/17:0cycw7c/17:0cycw7c); CL(15:0cyclo/18:1(9Z)/17:0cycw7c/18:1(9Z)); CL(15:0cyclo/18:1(9Z)/18:1(9Z)/14:0); CL(15:0cyclo/18:1(9Z)/18:1(9Z)/15:0cyclo); CL(15:0cyclo/18:1(9Z)/18:1(9Z)/16:0); CL(15:0cyclo/18:1(9Z)/18:1(9Z)/16:1(9Z)); CL(15:0cyclo/18:1(9Z)/18:1(9Z)/17:0cycw7c); CL(15:0cyclo/18:1(9Z)/18:1(9Z)/18:1(9Z)); CL(15:0cyclo/18:1(9Z)/18:1(9Z)/19:0cycv8c)